A KEGG ortholog group

Functional classification
KEGG Orthology (KO) > Brite Hierarchies > Protein families: signaling and cellular processes > Cilium and associated proteins
Cilium and associated proteins > Motile cilia and associated proteins > Sperm associated proteins

The ortholog described above: cation channel sperm-associated protein subunit epsilon
KEGG ortholog K25642
Symbol: CATSPERE

Genes in model organisms
Homo sapiens (human): CATSPERE
Mus musculus (house mouse): Catspere1
Rattus norvegicus (rat): Catspere

Cross-references
TC: 1.A.1.19.1

References
Chung JJ et al. CatSperzeta regulates the structural continuity of sperm Ca(2+) signaling domains and is required for normal fertility. Elife 6:e23082 (2017) doi:10.7554/eLife.23082
